iECUMN_1333: Glycolysis/Gluconeogenesis
Organism: Escherichia coli UMN026
22 reactions and 32 genes.

reaction | equation | compartment | EC | gene rule | PMID
Enolase | D-Glycerate 2-phosphate ⇌ H2O + Phosphoenolpyruvate | cytosol | 4.2.1.11 | eno | -
Pyruvate kinase | ADP + H+ + Phosphoenolpyruvate → ATP + Pyruvate | cytosol | 2.7.1.40 | pykA or pykF | -
Pyruvate dehydrogenase | CoA + NAD+ + Pyruvate → Acetyl-CoA + CO2 + NADH | cytosol | 1.8.1.4, 1.2.1.51, 1.2.4.1, 2.3.1.12 | aceE and aceF and lpd | -
Phosphoenolpyruvate synthase | ATP + H2O + Pyruvate → AMP + 2 H+ + Phosphoenolpyruvate + Phosphate | cytosol | 2.7.9.2 | pps | -
Glucose-1-phosphatase | D-Glucose 1-phosphate + H2O → D-Glucose + Phosphate | periplasm | 3.1.3.10 | agp | -
Phosphoglycerate mutase | D-Glycerate 2-phosphate ⇌ 3-Phospho-D-glycerate | cytosol | 5.4.2.1, 5.4.2.11, 5.4.2.12 | gpmI or ytjC or gpmA | -
Phosphoglycerate kinase | 3-Phospho-D-glycerate + ATP ⇌ 3-Phospho-D-glyceroyl phosphate + ADP | cytosol | 2.7.2.3 | pgk | -
Glyceraldehyde-3-phosphate dehydrogenase | Glyceraldehyde 3-phosphate + NAD+ + Phosphate ⇌ 3-Phospho-D-glyceroyl phosphate + H+ + NADH | cytosol | 1.2.1.12, 1.2.1.59 | gapA | -
Fructose 6-phosphate aldolase | D-Fructose 6-phosphate ⇌ Dihydroxyacetone + Glyceraldehyde 3-phosphate | cytosol | 4.1.2 | fsaA or fsaB | -
Fructose-bisphosphate aldolase | D-Fructose 1,6-bisphosphate ⇌ Dihydroxyacetone phosphate + Glyceraldehyde 3-phosphate | cytosol | 4.1.2.13 | fbaB or ydjI or fbaA | -
Triose-phosphate isomerase | Dihydroxyacetone phosphate ⇌ Glyceraldehyde 3-phosphate | cytosol | 5.3.1.1 | tpiA | -
Fructose-bisphosphatase | D-Fructose 1,6-bisphosphate + H2O → D-Fructose 6-phosphate + Phosphate | cytosol | 3.1.3.11 | glpX or fbp or yggF | -
Phosphofructokinase | ATP + D-Fructose 6-phosphate → ADP + D-Fructose 1,6-bisphosphate + H+ | cytosol | 2.7.1.11 | pfkA or pfkB | -
Glucose-6-phosphate isomerase | D-Glucose 6-phosphate ⇌ D-Fructose 6-phosphate | cytosol | 5.3.1.9 | pgi | -
Glucose-6-phosphate phosphatase | D-Glucose 6-phosphate + H2O → D-Glucose + Phosphate | cytosol | 3.1.3.9, 3.1.3.58 | ybiV | -
Hexokinase (D-glucose:ATP) | ATP + D-Glucose → ADP + D-Glucose 6-phosphate + H+ | cytosol | 2.7.1.1, 2.7.1.2 | glk | -
1,4-alpha-glucan branching enzyme (glycogen -> bglycogen) | Glycogen → Branching glycogen | cytosol | 2.4.1.18 | glgB | -
Glycogen phosphorylase | Branching glycogen + Phosphate → D-Glucose 1-phosphate | cytosol | 2.4.1.1 | malP | -
Glucose-1-phosphate adenylyltransferase | ATP + D-Glucose 1-phosphate + H+ → ADPglucose + Diphosphate | cytosol | 2.7.7.27 | glgC | -
Glycogen synthase (ADPGlc) | ADPglucose → ADP + Glycogen + H+ | cytosol | 2.4.1.21 | glgA | -
Glycogen phosphorylase | Glycogen + Phosphate → D-Glucose 1-phosphate | cytosol | - | malP | -
Glycogen debranching enzyme (bglycogen -> glycogen) | Branching glycogen → Glycogen | cytosol | 2.4.1.18 | glgX | -

Genes: eno, fsaA, fsaB, fbaB, ydjI, fbaA, glpX, fbp, yggF, agp, ybiV, glgB, gapA, malP, glgA, glgX, glgC, glk, pfkA, pfkB, aceE, aceF, lpd, pgi, pgk, gpmI, ytjC, gpmA, pps, pykA, pykF, tpiA